Curated chemical-gene interactions, Comparative Toxicogenomics Database
Organism: Caenorhabditis elegans

Interactions in context:
- CDR-2 protein affects the susceptibility to [Cadmium Chloride co-treated with the compound] (PMID 38790689)
- DAF-16 protein affects the susceptibility to [Cadmium Chloride co-treated with the compound] (PMID 38790689)
- the compound promotes the reaction [Cadmium Chloride affects the localization of DAF-16 protein] (PMID 38790689)
- [Cadmium Chloride co-treated with the compound] promotes the reaction [Dimethyl Sulfoxide results in decreased expression of DAF-2 protein] (PMID 38790689)
- [the compound co-treated with Dimethyl Sulfoxide] promotes the reaction [Cadmium Chloride results in decreased expression of DAF-2 protein] (PMID 38790689)
- the compound promotes the reaction [Dimethyl Sulfoxide results in decreased expression of DAF-2 protein] (PMID 38790689)
- SKN-1 protein alternative form affects the susceptibility to [Cadmium Chloride co-treated with the compound] (PMID 38790689)

Effects on cell and tissue processes:
- the compound inhibits the reaction [Cadmium Chloride results in decreased cellular respiration], in Mitochondria (PMID 38790689)
- the compound results in increased cellular respiration, in Mitochondria (PMID 38790689)
- the compound inhibits the reaction [Cadmium Chloride results in decreased determination of adult lifespan] (PMID 38790689)
- the compound inhibits the reaction [Cadmium Chloride results in decreased growth] (PMID 38790689)
- the compound results in increased growth (PMID 38790689)
- the compound inhibits the reaction [Cadmium Chloride results in decreased larval locomotory behavior] (PMID 38790689)
- the compound inhibits the reaction [[Cadmium Chloride affects regulation of mitochondrial membrane potential] which results in increased mitochondrial depolarization], in Mitochondria (PMID 38790689)
- the compound inhibits the reaction [Cadmium Chloride results in increased mitochondrial depolarization], in Mitochondria (PMID 38790689)
- the compound promotes the reaction [[Cadmium Chloride affects protein import into nucleus] which results in increased import of DAF-16 protein], in Cell Nucleus (PMID 38790689)
- the compound inhibits the reaction [[Cadmium Chloride results in increased reactive oxygen species metabolic process] which results in increased abundance of Reactive Oxygen Species], in Mitochondria (PMID 38790689)

Compound: sulforaphane (MeSH C016766)
